Reaction: trans-Dodec-2-enoyl-[acp] (MNXM728708) + H2O (WATER) = (R)-3-Hydroxydodecanoyl-[acyl-carrier protein] (MNXM733304)
Not balanced or not checked.

The same reaction in each source database:
- BiGG: H2O H2O + Trans-Dodec-2-enoyl-[acyl-carrier protein] = (R)-3-Hydroxydodecanoyl-[acyl-carrier protein]

Names: 3-hydroxyacyl-[acyl-carrier-protein] dehydratase (n-C12:0); 3-hydroxyacyl-[acyl-carrier-protein] dehydratase (C12:1(2E) forming)(mitochondrial); fatty-acid synthase system; fatty-acyl-CoA synthase system; 3-hydroxyacyl-[acyl-carrier-protein] dehydratase
EC numbers: 2.3.1.-; 2.3.1.85 (fatty-acid synthase system); 2.3.1.86 (fatty-acyl-CoA synthase system); 4.2.1.58 (Transferred entry: 4.2.1.59); 4.2.1.59 (3-hydroxyacyl-[acyl-carrier-protein] dehydratase); 4.2.1.60 (Transferred entry: 4.2.1.59); 4.2.1.61 (Transferred entry: 4.2.1.59)
Source identifiers: BiGG 3HAD120, BiGG 3HAD120_1, BiGG 3HAD121_m
MetaNetX MNXR152620
